Caption: (A) Schematic view of the genetic arrangements of Violaceae and Rubiaceae cyclotide precursors and Fabaceae albumin precursor. (B) Overview of proposed biosynthetic pathway of cyclotides in Clitoria ternatea (Fabaceae). The concept figure was generated using Illustrator for Biological Sequences (IBS). NTPP N-terminal propeptide, NTR N-terminal repeat, CTPP C-terminal propeptide, CTR C-terminal repeat, PDI protein disulphide isomerase, ERO1 ER oxidoreductin-1, SPase1 signal peptidase-1, PPIase peptidylprolyl cis-trans isomerase, AEP asparaginyl endopeptidase.
Paper: Transcriptomic profiling of the medicinal plant Clitoria ternatea: identification of potential genes in cyclotide biosynthesis. Neha V. Kalmankar, et al. Sci Rep. 2020;10:12658. PMC7391643, F11
Pathway figure: Schematic view of the genetic arrangements of Violaceae and Rubiaceae cyclotide precursors and Fabaceae albumin precursor
